Pathway: ATP-dependent chromatin remodeling
KEGG reference pathway map03082
Class: Genetic Information Processing > Chromosome

Orthologs on the map
- DNA polymerase epsilon subunit 3 (POLE3, K02326) [EC 2.7.7.7]: human POLE3; budding yeast DPB4
- transcription initiation factor TFIID/TFIIF subunit (TAF14, K03140): budding yeast TAF14
- RuvB-like protein 1 (RUVBL1, RVB1, K04499) [EC 5.6.2.4]: human RUVBL1; budding yeast RVB1
- ubiquitin carboxyl-terminal hydrolase L5 (UCHL5, UCH37, K05610) [EC 3.4.19.12]: human UCHL5
- actin beta/gamma 1 (ACTB_G1, K05692): human ACTB, ACTG1
- histone deacetylase 1/2 (HDAC1_2, K06067) [EC 3.5.1.98]: human HDAC1, HDAC2; budding yeast RPD3
- transformation/transcription domain-associated protein (TRRAP, K08874): human TRRAP; budding yeast TRA1
- transcription factor YY (YY, K09201): human YY2, YY1
- histone-binding protein RBBP4 (RBBP4, HAT2, K10752): human RBBP4; budding yeast MSI1, HAT2
- histone H2A (H2A, K11251): human H2AL3, H2AC1, H2AC8, H2AC7, H2AX, H2AZ1, H2AC21, H2AB2, H2AB1, MACROH2A2, H2AJ, H2AC19, H2AC13, H2AC15, H2AC14, H2AC16, H2AC6, H2AC4, H2AC17, H2AC18, H2AC20, H2AB3, H2AC12, H2AC11, H2AC25, H2AZ2, MACROH2A1; budding yeast HTA2, HTA1, HTZ1
- histone acetyltransferase HTATIP (TIP60, KAT5, K11304) [EC 2.3.1.48]: human KAT5; budding yeast ESA1
- inhibitor of growth protein 3 (ING3, K11319): human ING3
- E1A-binding protein p400 (EP400, K11320) [EC 5.6.2.-]: human EP400
- bromodomain-containing protein 8 (BRD8, K11321): human BRD8
- enhancer of polycomb-like protein (EPC, K11322): human EPC2, EPC1; budding yeast EPL1
- DNA methyltransferase 1-associated protein 1 (DMAP1, SWC4, K11324): human DMAP1; budding yeast SWC4
- RuvB-like protein 2 (RUVBL2, RVB2, K11338) [EC 5.6.2.3]: human RUVBL2; budding yeast RVB2
- mortality factor 4-like protein 1 (MORF4L1, MRG15, K11339): human MORF4L1; budding yeast EAF3
- actin-like protein 6A (ACTL6A, INO80K, K11340): human ACTL6A
- YEATS domain-containing protein 4 (YEATS4, GAS41, K11341): human YEATS4; budding yeast YAF9
- mortality factor 4-like protein 2 (MORF4L2, MRGX, K11342): human MORF4L2
- MRG-binding protein (MRGBP, K11343): human MRGBP
- chromatin modification-related protein EAF6 (MEAF6, EAF6, K11344): human MEAF6; budding yeast EAF6
- actin-related protein 4 (ARP4, K11400): budding yeast ARP4
- methyl-CpG-binding domain protein 2 (MBD2, K11590): human MBD2
- methyl-CpG-binding domain protein 3 (MBD3, K11591): human MBD3
- chromodomain-helicase-DNA-binding protein 3 (CHD3, MI2A, K11642) [EC 5.6.2.-]: human CHD3
- chromodomain-helicase-DNA-binding protein 4 (CHD4, MI2B, K11643) [EC 5.6.2.-]: human CHD4
- SWI/SNF-related matrix-associated actin-dependent regulator of chromatin subfamily A member 2/4 (SMARCA2_4, K11647) [EC 5.6.2.-]: human SMARCA2, SMARCA4
- SWI/SNF-related matrix-associated actin-dependent regulator of chromatin subfamily B member 1 (SMARCB1, SNF5, K11648): human SMARCB1; budding yeast SNF5
- SWI/SNF-related matrix-associated actin-dependent regulator of chromatin subfamily C (SMARCC, K11649): human SMARCC1, SMARCC2
- SWI/SNF-related matrix-associated actin-dependent regulator of chromatin subfamily D (SMARCD, K11650): human SMARCD1, SMARCD2, SMARCD3
- SWI/SNF-related matrix-associated actin-dependent regulator of chromatin subfamily E member 1 (SMARCE1, K11651): human SMARCE1
- actin-like protein 6B (ACTL6B, K11652): human ACTL6B
- AT-rich interactive domain-containing protein 1 (ARID1, K11653): human ARID1B, ARID1A
- SWI/SNF-related matrix-associated actin-dependent regulator of chromatin subfamily A member 5 (SMARCA5, SNF2H, K11654) [EC 5.6.2.-]: human SMARCA5; budding yeast ISW1, ISW2
- bromodomain adjacent to zinc finger domain protein 1A (BAZ1A, ACF1, K11655): human BAZ1A
- chromatin accessibility complex protein 1 (CHRAC1, CHRAC15, K11656): human CHRAC1
- remodeling and spacing factor 1 (RSF1, K11657): human RSF1
- bromodomain adjacent to zinc finger domain protein 1B (BAZ1B, WSTF, K11658): human BAZ1B
- histone-binding protein RBBP7 (RBBP7, K11659): human RBBP7
- metastasis-associated protein MTA (MTA, K11660): human MTA3, MTA1, MTA2
- helicase SRCAP/SWR1 (SRCAP, SWR1, K11661) [EC 5.6.2.-]: human SRCAP; budding yeast SWR1
- actin-related protein 6 (ACTR6, ARP6, K11662): human ACTR6; budding yeast ARP6
- zinc finger HIT domain-containing protein 1 (ZNHIT1, VPS71, K11663): human ZNHIT1; budding yeast VPS71
- vacuolar protein sorting-associated protein 72 (VPS72, TCFL1, K11664): human VPS72; budding yeast VPS72
- chromatin-remodeling ATPase INO80 (INO80, INOC1, K11665) [EC 5.6.2.-]: human INO80; budding yeast INO80
- INO80 complex subunit B (INO80B, ZNHIT4, K11666): human INO80B
- INO80 complex subunit C (INO80C, IES6, K11667): human INO80C; budding yeast IES6
- INO80 complex subunit D (INO80D, K11668): human INO80D
- INO80 complex subunit E (INO80E, K11669): human INO80E
- TCF3 fusion partner (TEPT, INO80F, K11670): human TFPT
- nuclear factor related to kappa-B-binding protein (NFRKB, INO80G, K11671): human NFRKB
- actin-related protein 5 (ACTR5, ARP5, K11672): human ACTR5; budding yeast ARP5
- actin-related protein 8 (ACTR8, ARP8, K11673): human ACTR8; budding yeast ARP8
- microspherule protein 1 (MCRS1, INO80Q, K11674): human MCRS1
- Ino eighty subunit 1 (IES1, K11675): budding yeast IES1
- Ino eighty subunit 2 (IES2, K11676): budding yeast IES2
- Ino eighty subunit 3 (IES3, K11677): budding yeast IES3
- Ino eighty subunit 4 (IES4, K11678): budding yeast IES4
- Ino eighty subunit 5 (IES5, K11679): budding yeast IES5
- non-histone protein 10 (NHP10, K11680): budding yeast NHP10
- bromodomain-containing protein 7 (BRD7, K11723): human BRD7
- nucleosome-remodeling factor 38 kDa subunit (NURF38, K11726) [EC 3.6.1.1]
- SWI/SNF-related matrix-associated actin-dependent regulator of chromatin subfamily A member 1 (SMARCA1, SNF2L, K11727) [EC 5.6.2.-]: human SMARCA1
- nucleosome-remodeling factor subunit BPTF (BPTF, E(bx), K11728): human BPTF
- protein polybromo-1 (PBRM1, PB1, K11757): human PBRM1
- AT-rich interactive domain-containing protein 2 (ARID2, K11765): human ARID2
- zinc finger protein ubi-d4 (DPF2, REQ, K13196): human DPF2
- bromodomain adjacent to zinc finger domain protein 2A (BAZ2A, TIP5, K15224): human BAZ2A
- protein SSXT (SS18, SSXT, K15623): human SS18L1, SS18
- bromodomain-containing protein 9 (BRD9, K22184): human BRD9
- BRG1-associated factor 45A (BAF45A, PHF10, K22197): human PHF10
- zinc finger protein neuro-d4/cer-d4 (DPF1_3, K22198): human DPF3, DPF1
- transcriptional repressor p66 (GATAD2, K23194): human GATAD2A, GATAD2B
- PHD finger protein 6 (PHF6, K23310): human PHF6
- chromatin complexes subunit BAP18 (BAP18, K23406): human BACC1
- B-cell CLL/lymphoma 7 protein (BCL7, K25605): human BCL7A, BCL7C, BCL7B
- BRD4-interacting chromatin-remodeling complex-associated protein (BICRA, GLTSCR1, K25612): human BICRA
- BRD4-interacting chromatin-remodeling complex-associated protein-like (BICRAL, GLTSCR1L, K25613): human BICRAL
- cat eye syndrome critical region protein 2 (CECR2, K25830): human CECR2
- bromodomain adjacent to zinc finger domain protein 2B (BAZ2B, K26167): human BAZ2B
- cyclin-dependent kinase 2-associated protein 1 (CDK2AP1, K26454): human CDK2AP1
- cyclin-dependent kinase 2-associated protein 2 (CDK2AP2, K26455): human CDK2AP2

References
- Hasan N and Ahuja N. The Emerging Roles of ATP-Dependent Chromatin Remodeling Complexes in Pancreatic Cancer. Cancers (Basel) 11:cancers11121859 (2019) doi:10.3390/cancers11121859
- He S et al. Structure of nucleosome-bound human BAF complex. Science 367:875-881 (2020) doi:10.1126/science.aaz9761
- Wanior M et al. Exploiting vulnerabilities of SWI/SNF chromatin remodelling complexes for cancer therapy. Oncogene 40:3637-3654 (2021) doi:10.1038/s41388-021-01781-x
- Burgio G et al. Chromatin remodeling regulation by small molecules and metabolites. Biochim Biophys Acta 1799:671-80 (2010) doi:10.1016/j.bbagrm.2010.05.007
- PubMed ids linked to this entry: 20493981, 31769422, 32001526, 33941852
